Curated chemical-gene interactions, Comparative Toxicogenomics Database
Organism: Chrysemys picta bellii

The compound affects the activity of protein:
- GRIN1 (PMID 16139540)

Compound: calmidazolium (MeSH C031938)
